PI4K2B: innate immunity interactions
Curated in InnateDB. Organism: Homo sapiens.

- PI4K2B interacts with ELAVL1 (physical association; PI4K2B rna). anti bait coimmunoprecipitation, epithelial cell, cervical cancer cell line, PMID 19322201